Organism: Staphylococcus aureus (strain Newman)

Member: Fructose-1,6-bisphosphatase class 3, gene fbp (NWMN_2414), UniProt A6QK04, EC 3.1.3.11
  beta-D-fructose 1,6-bisphosphate + H2O = beta-D-fructose 6-phosphate + phosphate [RHEA:11064]
  Cofactors: Mn(2+)
  Evidence for the pathway: by sequence model
Member: Phosphoenolpyruvate carboxykinase (ATP), gene pckA (NWMN_1681), UniProt A6QHX1, EC 4.1.1.49
  oxaloacetate + ATP = phosphoenolpyruvate + ADP + CO2 [RHEA:18617]
  Cofactors: Mn(2+)
  Location: Cytoplasm
  Function: Involved in the gluconeogenesis. Catalyzes the conversion of oxaloacetate (OAA) to phosphoenolpyruvate (PEP) through direct phosphoryl transfer between the nucleoside triphosphate and OAA.
  Evidence for the pathway: by sequence model
Member: Glucose-6-phosphate isomerase, gene pgi (NWMN_0833), UniProt A6QFH3, EC 5.3.1.9
  alpha-D-glucose 6-phosphate = beta-D-fructose 6-phosphate [RHEA:11816]
  Location: Cytoplasm
  Function: Catalyzes the reversible isomerization of glucose-6-phosphate to fructose-6-phosphate.
  Evidence for the pathway: by sequence model
Member: Triosephosphate isomerase, gene tpiA (NWMN_0743), UniProt A6QF83, EC 5.3.1.1
  D-glyceraldehyde 3-phosphate = dihydroxyacetone phosphate [RHEA:18585]
  Location: Cytoplasm
  Evidence for the pathway: by sequence model

Pathway: gluconeogenesis (carbohydrate biosynthesis) in Staphylococcus aureus (strain Newman).
